Caption: The retinoid metabolic pathway. CRBP, cellular retinol binding protein; RBP, retinol binding protein; TTR, transthyretin; BCO-I, β,β-carotene-15,15'-monooxygenase; BCO-II, β,β-carotene-9',10'-dioxygenase; CRABP, cellular retinoic acid binding protein; ADH, alcohol dehydrogenase; SDR, short-chain dehydrogenases/reductases; Raldh, retinaldehyde dehydrogenase; CYP26, cytochrome P450 family 26; HAT, histone acetyltransferase; RXR, retinoid X receptor; RAR, retinoic acid receptor; HDAC, histone deacetylase.
Paper: Retinoid Metabolism and Diabetes Mellitus. Eun-Jung Rhee, et al. Diabetes Metab J. 2012 Jun;36(3):167-180. PMC3380120, Fig. 2
Pathway figure: Retinoid metabolic pathway
